Organism: Homo sapiens
Source: kinase.com, subfamily

Members (4):
1. MAP4K4, MINK1, NRK, TNIK

Category: MSN